Reaction: L-Valine + 4-Methylthio-2-oxobutanoate <-> alpha-Ketovaline + Methionine (SABIO-RK)

Bacillus anthracis: branched-chain-amino-acid transaminase (EC 2.6.1.42), ilvE1 (Q81JD6). Source: Methionine regeneration and aminotransferases in Bacillus subtilis, Bacillus cereus, and Bacillus anthracis (PMID 12670965).
  4-Methylthio-2-oxobutanoate + L-Valine => alpha-Ketovaline + Methionine; cofactor Pyridoxal phosphate; recombinant; pH 7.4, 37 °C; Km(L-Valine) 0.00323 ± 0.00118 M, Vmax 7.167e-06 ± 1e-06 mol s^-1 g^-1, concentration(Pyridoxal phosphate) 5e-05 M, concentration(4-Methylthio-2-oxobutanoate) 0.01 M, concentration(L-Valine) 0.0001 to 0.01 M
Bacillus cereus: branched-chain-amino-acid transaminase (EC 2.6.1.42), ilvE (Q84CY6). Source: Methionine regeneration and aminotransferases in Bacillus subtilis, Bacillus cereus, and Bacillus anthracis (PMID 12670965).
  L-Valine + 4-Methylthio-2-oxobutanoate => Methionine + alpha-Ketovaline; cofactor Pyridoxal phosphate; recombinant; pH 7.4, 37 °C; Km(L-Valine) 0.00309 ± 0.00126 M, concentration(Pyridoxal phosphate) 5e-05 M, Vmax 1.5e-05 ± 2.167e-06 mol s^-1 g^-1, concentration(4-Methylthio-2-oxobutanoate) 0.01 M, concentration(L-Valine) 0.0001 to 0.01 M
Bacillus subtilis: branched-chain-amino-acid transaminase (EC 2.6.1.42), ilvE (O31461). Source: Methionine regeneration and aminotransferases in Bacillus subtilis, Bacillus cereus, and Bacillus anthracis (PMID 12670965).
  4-Methylthio-2-oxobutanoate + L-Valine => Methionine + alpha-Ketovaline; cofactor Pyridoxal phosphate; recombinant; pH 7.4, 37 °C; concentration(L-Valine) 0.0001 to 0.01 M, concentration(Pyridoxal phosphate) 5e-05 M, Vmax 3.383e-05 ± 1.5e-06 mol s^-1 g^-1, Km(L-Valine) 0.0032 ± 0.00058 M, concentration(4-Methylthio-2-oxobutanoate) 0.01 M